6-diazo-5-oxo-L-norleucine biosynthesis (MetaCyc pathway; reactions matched in BKMS-react)

1. nitrite + 5-oxo-L-lysine = 6-diazo-5-oxo-L-norleucine + H2O
   enzyme: no enzyme assigned
   note: natural substrates
   ids: MetaCyc RXN-22524
2. L-lysine + dioxygen + reduced two electron carrier = 5-hydroxy-L-lysine + H2O + oxidized electron carrier
   enzyme: no enzyme assigned
   note: natural substrates, generic
   ids: MetaCyc RXN-22526
3. 5-hydroxy-L-lysine + NAD+ = 5-oxo-L-lysine + NADH + H+
   enzyme:  (EC 1.1.1)
   note: natural substrates
   ids: MetaCyc RXN-22525
Gene names in square brackets are Swiss-Prot proteins with that EC number.